Reaction: NADH + 3-dehydrocarnitine + H(+) = (S)-carnitine + NAD(+)
Mass and charge balanced.
Compounds:
- NADH (MNXM10; chebi:57945), C21H27N7O14P2, charge -2, SMILES NC(=O)C1=CN([C@@H]2O[C@H](COP(=O)([O-])OP(=O)([O-])OC[C@H]3O[C@@H](N4C=NC5=C4N=CN=C5N)[C@H](O)[C@@H]3O)[C@@H](O)[C@H]2O)C=CC1
- 3-dehydrocarnitine (MNXM1637; chebi:57885), C7H13NO3, charge 0, SMILES C[N+](C)(C)CC(=O)CC(=O)[O-]
- H(+) (MNXM1; mnx:PROTON), H, charge 1, SMILES [H+]
- (S)-carnitine (MNXM1105736; chebi:11060), C7H15NO3, charge 0, SMILES C[N+](C)(C)C[C@@H](O)CC(=O)[O-]
- NAD(+) (MNXM8; chebi:57540), C21H26N7O14P2, charge -1, SMILES NC(=O)C1=CC=C[N+]([C@@H]2O[C@H](COP(=O)([O-])OP(=O)([O-])OC[C@H]3O[C@@H](N4C=NC5=C4N=CN=C5N)[C@H](O)[C@@H]3O)[C@@H](O)[C@H]2O)=C1

The same reaction in each source database:
- KEGG: (S)-Carnitine + NAD+ <=> 3-Dehydrocarnitine + NADH + H+
- MetaCyc: D-carnitine + NAD+ <=> 3-dehydrocarnitine + NADH + H+
- Rhea: (S)-carnitine + NAD(+) = 3-dehydrocarnitine + NADH + H(+)
- ModelSEED: NAD + D-Carnitine = NADH + H+ + 3-Dehydrocarnitine

Names: (S)-carnitine:NAD+ oxidoreductase; (S)-Carnitine:NAD+ oxidoreductase; (S)-carnitine 3-dehydrogenase; D-carnitine dehydrogenase; R01921
EC numbers: 1.1.1.254 ((S)-carnitine 3-dehydrogenase)
Source identifiers: KEGG R01921, MetaCyc 1.1.1.254-RXN, Rhea 11556, ModelSEED rxn01407
MetaNetX MNXR107230
